SynGO synapse annotation of Cdh11
GO-CAM causal activity model. Organism: Mus musculus.
Rationale: Results Section: "LTP Is Enhanced in Cad11-Deficient Hippocampus" -Literal: "Unexpectedly, however, the LTP induced by a train of tetanic stimulation (100 Hz, 1 s) was significantly larger (P 5 0.0054) in the mutant mice (162.1 6 5.6% of control, n 5 8) than in the wild-type mice (134.6 6 6.1% of control, n 5 7)" 15/01/2018 Pim - Preferably annotation to the primary function of CDH11 would be made (cell adhesion). Since this paper does not demonstrate that this role is mediating the effect of CDH11 in regulating LTP I approve of the use of the term 'modulation of chemical synaptic transmission (GO:0050804)' to describe the effect on LTP.. Experimental description: M&Ms Section: "Immunocytochemistry for Cultured Hippocampal Neurons" -Literal: "Briefly, hippocampi were dissected from E17 mouse embryos and dissociated ..."

Annotated activities:
1. activity of Cdh11 [field potential recording, knockout: PMID 10860580]
   part of: modulation of chemical synaptic transmission (occurs in Schaffer collateral - CA1 synapse) [PMID 10860580]

Gene products: Cdh11